TNF-alpha signaling
Organism: Homo sapiens. WikiPathways WP231.
Classified as: tumor necrosis factor mediated signaling pathway

Tumor necrosis factor alpha (TNFα) is a proinflammatory cytokine involved in various biological processes including regulation of cell proliferation, differentiation, apoptosis and immune response. TNFα is mainly produced by macrophages, also by other tissues including lymphoid cells, mast cells, endothelial cells, fibroblasts and neuronal tissues. TNF was identified as a soluble cytokine produced upon the activation by the immune system and able to exert cytotoxicity on tumor cell lines and cause tumor necrosis in animal models. TNF is primarily produced as a type II transmembrane protein arranged as stable homotrimers. The members of TNFα family exert their cellular effect through two distinct surface receptors of the TNF receptor family, TNFRSF1A (TNF-R1) and TNFRSF1B (TNF-R2). TNF-R1 is ubiquitously expressed, whereas TNF-R2 is found typically on cells of the immune system and is highly regulated. TNF-R1 and TNF-R2 binds membrane-integrated TNF (memTNF) as well as soluble TNF (sTNF) TNF-R1 contains a protein-protein interaction domain, called death domain (DD). This domain interacts with other DD-containing proteins and couples the death receptors to caspase activation and apoptosis. TNF-R2 induces gene expression by a TRAF-2 dependent signaling mechanism and also crosstalk's with TNF-R1. The pleiotropic biological effects of TNF can be attributed to its ability to simultaneously activate multiple signaling pathways in cells. Binding of TNFα to TNF-R1 on the cell surface triggers trimerization of the receptor and exposes intracellular domain of TNF-R1 following the release of an inhibitory protein. This intracellular domain recruits a death-domain containing adaptor protein, TRADD by homophilic interactions. TRADD, which acts as a scaffold protein, recruits TRAF2 and RIPK1 to form a complex , referred to as complex 1.  Complex 1 is believed to be important in NF-κB activation and JNK activation. Complex 1 eventually dissociates from the receptor and integrates FADD and procaspase8 to form a complex referred to as the complex 2. In some cases, FADD/CASP8 association depends on high molecular weight complexes containing unubiquitinated RIPK1 as scaffold. Activated CASP8 induces CASP3 activity and execution of apoptosis. CASP8 activates apoptotic signal through another mechanism involving BID cleavage to truncated BID (tBID). tBID translocates to the mitochondria, increasing its outer membrane permeability. This results in cytochrome C release and activation of other caspases ultimately leading to apoptosis. Reactive oxygen species (ROS) have been found to increase during or after complex 1 and 2 formation to mediate or potentiate apoptosis upon TNF stimulation. TRAF-2 in complex 1 also activates the MAP kinase cascade, that leads to the activation of JNK, which on prolonged activation is believed to mediate both apoptosis and necrotic cell death.  On complex 1 formation, NF-κB regulated anti-apoptotic gene products efficiently block initiation of apoptosis by complex 2. There is evidence of an early attempt to signal for apoptosis, which precedes the activation of NF-κB. The intracellular part of TNF-R1 binds to NSMAF which in turn mediates SMPD2-dependant ceramide production from cell membrane. Ceramide induces membrane permeabilization and apoptosis. This is observed before TNF-R1 internalization and NF-κB activation. This process is repressed on TNF-R1 internalization. This signal however is enough to initiate apoptosis in some cells. Another form of cell death, necrosis, is also mediated through TNF stimulation. On TNF stimulation, deubiquitinated RIPK1 dissociates from complex 1 and recruits RIPK3, FADD and CASP8. RIPK3 is autophosphorylated and phosphorylates RIPK1. Taken together, it has been speculated that RIP1 and RIP3 increase carbohydrate and glutamine metabolism of the cell, leading to increased ROS production and eventual necrosis. Recruitment of CASP8, activation of FADD/RIP1 and apoptosis induction, is blunted when RIPK1 becomes ubiquitinated. IKBKG binds to ubiquitinated RIPK1 to induce the activation of NF-κB, which exerts antiapoptotic effects. Cellular inhibitor of apoptosis, BIRC2 and BIRC3 has E3-ubiquitin ligase activity and functionally interact with TRAF2 and RIPK1  to induce polyubiquitination of RIPK1 upon TNF stimulation. Loss of these inhibitors attenuates TNF-induced NF-κB activation. The adaptor proteins TAB2 and TAB3 bind preferentially to Lys-63 polyubiquitinated RIPK1. This facilitates dimerization of MAP3K7, promoting its phosphorylation and activation. The IKK complex, consisting of CHUK, IKBKB and IKBKG, is recruited to RIP1 through binding of IKBKG to the ubiquitin chain of RIP1. Activated TAK1 directly phosphorylates IKBKB within the activation loop, leading to activation of the IKK complex and NF-κB. Certain regulatory proteins have been known to intercept NF-κB activation at the level of ubiquitinated RIP1. TNFAIP3, an NF-κB inhibitory protein, removes Lys-63 polyubiquitin chain and promotes Lys-48 linked ubiquitination of RIPK1 leading to its degradation and NF-κB signal termination. IKBKG stabilizes the bound polyubiquitinated RIPK1 by inhibiting its degradation, most probably by impairing its interaction with TNFAIP3. OTUD7B is recruited to the activated TNF-R1 and promotes RIP1 deubiquitination, thereby attenuating NF-κB activation. At internalized TNF-receptosomes, RIPK1 is ubiquitinated by endocytic vesicle associated RFFL, inducing RIPK1 degradation, which terminates NF-κB activation. When successful, TNF-induced NF-κB activation induces transcription and expression of genes encoding proinflammatory IL-6, anti-apoptotic factors BIRC2, BIRC3 and BCL-2 homologue BCL2L1. This causes the cell to remain inert to apoptotic stimuli.

Please access this pathway at NetSlim database.

Proteins on this pathway have targeted assays available via the CPTAC Assay Portal.

Steps of the pathway (the order is not curated; it follows the arrows of the diagram):
1. TNFRSF1B leads to TRAF2
2. TRAF2 leads to ROS (dashed line)
3. TRAF2 leads to RIPK1 {P} (Stimulation of TNF receptor 1 with TNF alpha induces the interaction of RIP with TRAF2 via its amino-terminal kinase domain and its central intermediate domain in 293 cells.; Stimulation with TNF alpha also induces the ubiquitination of RIP at Lys-377 by TRAF2 in FLS and HEK293 cells.)
4. TRAF2 leads to MAP4K2
5. TRAF2 leads to TBK1 + BIRC2
6. TRAF2 leads to MAP3K7 {P} (Stimulation with TNF-alpha induces the interaction of TAK1 with TRAF2 in HeLa cells.)
7. RFK leads to CYBA
8. RFK leads to NOX1 (dashed line; RFK mediated activation of NOX1 interacts with NOXO1, TRADD, RIP1 and RAC1 and results in the production of ROS in 293 cells and mouse embryonic fibroblasts.)
9. NSMAF leads to SMPD2 (dashed line)
10. SMPD2 leads to Ceramide (dashed line)
11. Ceramide leads to KSR1 (dashed line)
12. KSR1 leads to RAF1 (Stimulation of TNF-R1 with TNF-alpha induces the interaction and phosphorylation of RAF1 at Thr-268 and Thr-269 (NP_002871.1) by CAP-kinase in HL-60 cells.)
13. RAF1 leads to MAP2K6 (dashed line)
14. TRADD leads to TRAF2
15. TRADD leads to RIPK1 {P} (Stimulation of TNF alpha results in the recruitment of RIP to the death domain of TNF-R1-bound TRADD via its carboxy-terminal death domain in HeLa S3 cells.)
16. RIPK1 {P} leads to MAP3K1
17. RIPK1 {P} leads to MAP2K3 (dashed line)
18. RIPK1 {P} leads to MAP3K3 + IKBKG {Ub}
19. MAP3K1 leads to IKBKB (dashed line)
20. IKBKB leads to CDC37 (Stimulation with TNF-alpha induces the interaction of CDC37 with IKK complex in HeLa and HEK293 cells.)
21. IKBKB leads to HSP90AA1
22. IKBKB leads to NFKBIA {P, PC, Ub} (Stimulation with TNF alpha induces the phosphorylation of NFKBIB at ser-19 and ser-23 by IKK beta in HEK293 cells.)
23. MAP2K3 leads to MAPK3 {P} (dashed line)
24. MAP3K3 leads to IKBKB (Stimulation with TNF-alpha induces the phosphorylation of IKK-2 at ser-177 and ser-181 by MEKK3 in mouse embryonic fibroblasts.)
25. OTUD7B leads to RIPK1 {P} (Recruited CEZANNE to TNF_R1 in response to TNF-alpha promotes deubiquitination of RIP and thereby attenuate NF-kappaB activation.)
26. RIPK1 leads to RIPK1
27. RIPK3 leads to RIPK1 (Stimulation with TNF-alpha induces the phosphorylation of RIP1 by RIP3 in mouse embryonic fibroblasts and 293T cells.)
28. RIPK3 leads to GLUL + PYGL
29. RIPK3 leads to Ca2+ (dashed line; Calcium controls activation of PLA2 which induce a series of events leading to necrotic cell death.)
30. RIPK3 leads to Necrosis (dashed line)
31. GLUL leads to ROS (dashed line; Stimulation with TNF alpha enhances the activation of GLULwhich mediated ROS production and necrosis.)
32. ROS leads to Necrosis (dashed line)
33. Ca2+ leads to PLA2 (dashed line)
34. PLA2 leads to Arachidonic acid (dashed line)
35. Arachidonic acid leads to Hydroperoxides (dashed line)
36. Hydroperoxides leads to Necrosis (dashed line)
37. CASP8 leads to BID
38. CASP8 leads to MAP3K14 {P} + Procaspase 3/7
39. BID leads to BAX [mitochondria] (Stimulation of TNF-R1 with TNF-alpha induces the interaction of BH1 domain of BAX with BH-3 domain of BID.)
40. MAP3K14 {P} leads to CHUK {P}
41. CHUK {P} leads to NFKBIA {P, PC, Ub}
42. CHUK {P} leads to NFKB1
43. CHUK {P} leads to RELA (PTPRCAP) {P} (Stimulation with TNF alpha induces the phosphorylation of RELA at ser-536 by CHUK in HeLa cells.)
44. MT leads to DIABLO (dashed line)
45. MT leads to CY
46. DIABLO leads to RIPK1 (dashed line)
47. DIABLO leads to BIRC3 (Bir3 domain of Smac-mimetic interacts with cIAP and induces cIAPs autoubiquitination and degradation leading to the release of RIPK1 from the activated TNF receptor complex to form a caspase-8-activating complex consisting of RIPK1, FADD, and caspase-8.)
48. BIRC3 leads to TRAF2 (Stimulation of TNF-R2 with TNF alpha induces the ubiquitination of TRAF2 by cIAP1. The RING-domain-dependent ubiquitin protein ligase activity of cIAP1 is essential for the ubiquitination of TRAF2.)
49. CY leads to MT [mitochondria]
50. CY leads to NU
51. MAP4K2 leads to MAP3K1 (Stimulation of TNF-R1 with TNF alpha induces the interaction of COOH-terminal 141 amino acids and PEST3 motif of GCK with amino terminal regulatory domain of MEKK1 in 293 and RAMOS cells.)
52. TBK1 leads to TANK (Stimulation of TNF-R1 with TNF-alpha induces the interaction of TANK with TBK1 in HEK293 cells.)
53. MAP3K7 {P} leads to MAP3K14 {P}
54. (GRB2, SOS1) leads to (KRAS, HRAS, NRAS) (dashed line)
55. (KRAS, HRAS, NRAS) leads to RAF1 (dashed line)
56. CFLAR inhibits FADD (Stimulation of TNF-R1 with TNF-alpha induces the interaction of Casper with FADD.)
57. vesicle -- Ligand
58. TXN leads to MAP3K5
59. MAP3K5 leads to MAP3K5
60. MAP3K5 leads to TRAF2 (Stimulation of TNF-R1 with TNF-alpha induces the interaction of amino- and carboxy-termini of ASK1 with TRAFdomains of TRAF2 in 293 cells.)
61. MAP3K5 leads to MAP2K7 (dashed line)
62. MAP3K5 leads to MAP2K4 (dashed line)
63. MAP2K7 leads to MAPK8 {P}
64. MAP2K4 leads to MAPK8 {P} (Stimulation of TNF-R1 with TNF alpha induces the phosphorylation of JNK by MKK7 and MKK4 at Thr-183 and Tyr-185 in mouse embryonic fibroblasts.)
65. RFFL leads to RIPK1 {P}
66. Pro-CASP8 (ALDH7A1P1) leads to CASP8 (dashed line)
67. TRAF1 leads to TNFAIP3
68. TNFAIP3 leads to IKBKG {Ub} (Stimulation of TNF-R1 with TNF-alpha induces the interaction of A20 with NEMO in HEK293T cells.)
69. PYGL leads to ROS (dashed line; Stimulation with TNF alpha enhances the activation of PYGL which mediated ROS production and necrosis.)
70. BAD [mitochondria] inhibits BCL2L1 (BCL-XL prevents the binding of truncated BID to BAX. This is prevented by BAD. BAD can displace tBID from BCL-XL.)
71. Cytochrome C [mitochondria] leads to Cytochrome C (dashed line; Stimulation with TNF-alpha induces the translocation of cytochrome C from mitochondria to cytoplasm.)
72. Cytochrome C leads to APAF1 (In presence of a apoptotic signal, the mitochondrial translocated cytochrome C interacts with WD-40 domains of APAF1.)
73. APAF1 leads to CASP9
74. CASP9 leads to Procaspase 3/7
75. Procaspase 3/7 leads to CASP3 (dashed line)
76. DIABLO [mitochondria] -- MT
77. MAPK9 {P} leads to MAPK8 (dashed line)
78. PLK1 leads to IKBKG {Ub}
79. AKT1 {P} leads to CHUK {P}
80. PPP2CA leads to RELA (PTPRCAP) {P}
81. CUL1 leads to NFKBIA {P, PC, Ub} (Stimulation of TNF alpha induces the complex formation of SKP1, BTRC, FBXW11, Cullin-1 with NFKBIA. This complex ubiquitinates phosphorylated I kappa B alpha in HeLa-S3 cells.)
82. BTRC leads to NFKBIB (Stimulation of TNF-R1 with TNF-alpha induces the interaction of NFKBIA with BTRC in HeLa and HEK293 cells.)
83. MAP3K8 leads to RELA (PTPRCAP) {P} + REL
84. NFKBIE leads to RELA (PTPRCAP) {P}
85. PRKCZ leads to RELA (PTPRCAP) {P} (with CSNK2A1; Stimulation of TNF-R1 with TNF-alpha induces the interaction and phosphorylation of RELA by PKC delta at Ser-311 in mouse embryo fibroblasts and AKI cells.)
86. REL leads to REL (dashed line; Stimulation with TNF alphai nduces the translocation of REL and RELA from cytoplasm to nucleus in 293 cells, COLO205 cells and intestinal microvascular endothelial cells (HIMEC), Human alveolar epitheliacells (HIMEC), Human alveolar epithelial A549 cells, RASFs, HUVECs and bovine endothelial cells as well as mouse embryonic fibroblasts.)
87. REL -> IL6 RNA (transcription/translation)
88. NFKB2 leads to NFKB1 (dashed line; Stimulation with TNF alpha induces the translocaton of NFKBs from cytoplasm to nucleus.)
89. MAPK9 leads to JUN {P} (dashed line)
90. JUN {P} -> CCL2 RNA (transcription/translation)
91. JUN {P} -> SELE RNA (transcription/translation)
92. CREBBP {P} leads to RELA (Stimulation of TNF-R1 with TNF-alpha induces the interaction of phosphorylated RELA with CREBBP in HEK 293, COLO205, HCT116 and mouse embryonic fibroblast cells.)
93. RELA -> BCL2L1 RNA (transcription/translation)
94. NFKB2 -> BIRC2 RNA (transcription/translation)
95. NFKB2 -> BIRC3 RNA (transcription/translation)

Gene products (93): MAP2K6, MAP3K5, NFKB2, REL, NFKBIB, KRAS, CASP9, MAP2K7, BAX, PYGL, BIRC3, CREBBP, CDC37, RFFL, NFKBIA, CYBA, TAB1, GLUL, MAP3K8, TRADD, APAF1, HRAS, NOXO1, GRB2, MAPK9, TAB2, SMPD2, DIABLO, NOX1, CASP8, SELE, RAF1, IKBKG, RIPK3, TBK1, CUL1, HSP90AA1, MADD, CFLAR, FBXW11, PTPRCAP, NFKBIE, AKT1, TNFRSF1A, BID, CSNK2A1, TANK, KSR2, IL6, PRKCZ, TNFRSF1B, BCL2L1, PLK1, MAP3K14, TNF, TXN, CCL2, MAPK1, MAP4K2, CHUK, KSR1, MAP2K4, RAC1, BIRC2, RIPK1, OTUD7B, MAPK8, NRAS, TAB3, BTRC, MAP2K3, TNFAIP3, SOS1, ALDH7A1P1, TRAF1, FADD, TRAF2, CASP7, CASP3, PSMD2, IKBKB, JUN, MAP3K3, PPP2CA, MAPK3, RFK, NFKB1, BAD, MAP3K7, TRAP1, NSMAF, MAP3K1, SKP1

Small molecules: Ceramide (CHEBI:17761), ROS (CHEBI:26523), Hydroperoxides (CHEBI:35923), Arachidonic acid (CHEBI:15843)

Diagram labels: TNF-alpha signaling pathway; LEGEND; mRNA; Protein; Enzyme complex; Protein-protein interaction; Protein-protein dissociation; Leads to through unknown mechanism; Positive regulation of gene expression; Negative regulation of gene expression; Auto catalysis; Acetylation; Deacetylation; Phosphorylation; Dephosphorylation; Sumoylation; Desumoylation; Ubiquitination; Deubiquitination; Methylation; Demethylation; Palmitoylation; Proteolytic cleavage; Transport; Induced catalysis; Induced activation; Small molecule; Molecule; Translocation; Plasma membrane; Cytoplasm; Extracellular; Endosome; Endoplasmic reticulum; Golgi apparatus; Mitochondrion; Nucleus; Apoptosis; Label
Notes on components:
- NOXO1: SH3 domain of NOXO1 interacts with TRADD in mouse embryonic fibroblasts and 293 cells.